EC 2.1.3.8: lysine carbamoyltransferase

Other names: lysine transcarbamylase
Class: Transferases (EC 2.-.-.-) > Transferring one-carbon groups (EC 2.1.-.-) > Carboxy- and carbamoyltransferases (EC 2.1.3.-)
Reaction catalysed:
- carbamoyl phosphate + L-lysine = L-homocitrulline + phosphate + H(+)
Rhea reactions: carbamoyl phosphate + L-lysine = L-homocitrulline + phosphate + H(+) (RHEA:17121)
Comments:
- Not identical with EC 2.1.3.3.
